Increase, Endometrial adenocarcinomas
Key event 773, AOP-Wiki

Level of organisation: Tissue
Organ: endometrium
Component: object Adenoma (D000236), action increased
Component: object Carcinoma (D002277), action increased
Upstream events: Increase, Hyperplasia (glandular epithelial cells of endometrium)

Part of:
- Increased dopaminergic activity leading to endometrial adenocarcinomas (in Wistar rat) (AOP 112, as adverse outcome)